Pecr, peroxisomal trans-2-enoyl-CoA reductase (Mus musculus)
============================================================

Lipid-related gene in the LIPID MAPS Proteome Database (LMP000873). Gene ID 111175. UniProt Q99MZ7.

Synonyms: 2400003B18Rik; TERP
Alternate names: peroxisomal trans-2-enoyl-CoA reductase; perosisomal 2-enoyl-CoA reductase
Map Location: 1 C3 1 36.46 cM
EC Number: 1.3.1.38
Catalytic Activity: Acyl-CoA + NADP(+) = trans-2,3-dehydroacyl-CoA + NADPH.
Function: Participates in chain elongation of fatty acids. Has no 2,4-dienoyl-CoA reductase activity (By similarity). {ECO:0000250}.
Pathway: Lipid metabolism; fatty acid biosynthesis.
Similarity: Belongs to the short-chain dehydrogenases/reductases (SDR) family. {ECO:0000305}.
Subcellular Location: Peroxisome {ECO:0000250}.
Subunit: Interacts with PEX5, probably required to target it into peroxisomes. {ECO:0000250}.
Tissue Specificity: Highly expressed in liver and kidney. Expressed at lowe level in heart and skeletal muscle. Expressed at weak level in other tissues. {ECO:0000269 PubMed:10811639}.
KEGG pathways: Biosynthesis of unsaturated fatty acids; Fatty acid metabolism; Peroxisome
GO function: trans-2-enoyl-CoA reductase (NADPH) activity (ISS)
GO process: fatty acid elongation (ISA); phytol metabolic process (IEA)
GO component: intracellular membrane-bounded organelle (ISS); mitochondrion (IDA); peroxisomal membrane (ISS); peroxisome (ISA)
Domains: Glucose/ribitol dehydrogenase; NAD(P)-binding domain